# mitochondrial C1-tetrahydrofolate synthase (MIS1, UniProt P09440)

Organism: Saccharomyces cerevisiae S288C
EC: 1.5.1.5; 3.5.4.9; 6.3.4.3

## Reactions catalysed
5,10-Methylene-THF + NADP => 5,10-Methenyltetrahydrofolic acid + NADPH
5,10-Methenyltetrahydrofolic acid + Water => 10-Formyltetrahydrofolate + Hydrogen Ion
10-Formyltetrahydrofolate + Adenosine diphosphate + Phosphate => Adenosine triphosphate + Formic acid + Tetrahydrofolic acid